Glycerophosphates

SwissLipids class SLM:000001187.
Abbreviation: GPA
Parent class: Glycerophospholipids
Formula: C3H5O6PR2
SMILES: [O-]P([O-])(=O)OCC(CO[*])O[*]
ChEBI: CHEBI:78185
Subclasses: Monoalkylglycero-3-phosphate; Monoacylglycero-3-phosphate; 1,2-diacylglycero-3-phosphate; Monoalkylmonoacylglycero-3-phosphate
Lipid structures in the class: 1